Text mining of the figure suggests these Homo sapiens genes: IL6, RIPK3, RIPK1, FADD, CCL2

Caption: Proposed model of how TNF-α and RIPK3 induce KC death following PH. Following PH, IL-6 acts on KC as a pro-survival signal. In the absence of tumor, TNF signaling leads to the activation of complex IIb and the apoptosis of KC through activation of caspase-8 between day 1 and day 2. The presence of tumor cells within the organ leads to a switch in the activation of cell death pathways and the RIPK3-dependent activation of caspase-1, probably through the activation of inflammasome macromolecular complexes. This KC death was linked with a CCL2-dependent recruitment of Ly6Clow macrophages. This latter population was shown to favor tumor development, while KC maintenance accelerated antitumoral responses. Critical elements demonstrated in the paper are described with red arrows and fonts, while deduction from the literature is in blue.
Paper: Hepatocarcinoma Induces a Tumor Necrosis Factor-Dependent Kupffer Cell Death Pathway That Favors Its Proliferation Upon Partial Hepatectomy. Jean-François Hastir, et al. Front Oncol. 2020;10:547013. PMC7597592, F9
Pathway figure: Proposed model of how TNFA and RIPK3 induce KC death following PH
